# guanosine nucleotides degradation III (PWY-6608)

Organism: Pseudomonas aeruginosa PAO1
Source: PAMDB

## Proteins
Guanine deaminase (guaD, PA1521); probable guanine deaminase (PA0134); Multifunctional protein surE (surE, PA3625); Xanthine dehydrogenase molybdenum-binding subunit (xdhA, PA1524); Xanthine dehydrogenase FAD-binding subunit (xdhB, PA1523)

## Metabolites
alpha-D-ribose-1-phosphate; NAD+; urate; NADH; GMP; guanosine; phosphate; guanine; H2O; H+; ammonium; xanthine